Pathway figure: Wnt/Beta-catenin signalling pathway
Paper: Role of the Wnt/β-catenin pathway in gastric cancer: An in-depth literature review. Miguel Angel Chiurillo. World J Exp Med. 2015 May 20;5(2):84-102. PMC4436943, Figure 1
Possible Homo sapiens genes, matched automatically to the figure's text: CTNNB1, APC, LRP5, LRP6

Caption: Wnt/β-catenin signalling pathway. A: In the absence of Wnt ligands, cytoplasmic β-catenin binds to the ‘‘destruction’’ complex composed by Axin, adenomatous polyposis coli (APC), the glycogen synthase kinase 3β (GSK3β) and casein kinase 1α (CK1α). β-catenin is phosphorylated by the kinases of the complex on a set of conserved Ser and Thr residues in its amino terminus. The phosphorylated form of β-catenin is recognized by an E3 ubiquitin ligase (β-TrCP) and then targeted to proteosomal degradation, resulting in low cytosolic levels. In the absence of nuclear β-catenin, T cell-specific factors (TCF)/lymphoid enhancer-binding factor (LEF) proteins repress target genes expression through a direct association with transcriptional inhibitors of the Groucho family and histone deacetylases (HDACs); B: In the presence of Wnt ligand, secreted Wnt binds to their receptor complex, consisting of Frizzled and one member of the low-density lipoprotein receptor family (LRP5/6). This binding disrupts the ‘‘destruction complex’’ by recruiting Dishevelled (Dvl) to the cytoplasmic domain of Frizzled, which induces the delocalization of cytoplasmic Axin to the cytoplasmic tail of LRP and phosphorylation by CK1α and GSK3β of the latter. The disruption of the ‘‘destruction’’ complex prevents phosphorylation/degradation of β-catenin, leading to accumulation of β-catenin in the cytoplasm. Active ß-catenin translocates to the nucleus, where it acts as a transcriptional co-activator with TCFLEF to activate Wnt-responsive target genes. Extracellular Wnt signaling can be inhibited by binding of members of the secreted frizzled related protein (sFRP) and Wnt inhibitory factor (WIF) families to Wnt ligands, or by the interaction of soluble Dickkopf (DKK) with LRP.
